One subsystem of iECABU_c1320, a genome-scale metabolic model of Escherichia coli ABU 83972: 1 reaction and 1 gene.

reaction | equation | compartment | EC | gene rule | PMID
L-galactonate transport via proton symport (periplasm) | L-Galactonate [periplasm] + H+ [periplasm] -> L-Galactonate [cytosol] + H+ [cytosol] | several | - | ECABU_c44730 | -

Subsystem: Tranpsort, Inner Membrane